Reaction: AH2 + a (9Z,12Z)-octadecadienoyl-containing glycerolipid + O2 = a (8E,10E,12Z)-octadecatrienoyl-containing glycerolipid + A + 2 H2O
Not balanced or not checked.
Compounds:
- AH2 (MNXM1105763; chebi:17499), H4*, charge 0, SMILES [H][*]([H])([H])[H]
- a (9Z,12Z)-octadecadienoyl-containing glycerolipid (MNXM162256; chebi:88351), C18H31O*, charge 0, SMILES [*]C(=O)CCCCCCC/C=C\C/C=C\CCCCC
- O2 (MNXM735438; chebi:15379), O2, charge 0, SMILES O=O
- a (8E,10E,12Z)-octadecatrienoyl-containing glycerolipid (MNXM146706; chebi:88257), C18H29O*, charge 0, SMILES [*]C(=O)CCCCCC/C=C/C=C/C=C\CCCCC
- A (MNXM35; chebi:13193), H4*, charge 0, SMILES [H][*]([H])([H])[H]
- H2O (WATER; mnx:WATER), H2O, charge 0, SMILES [H]O[H]

The same reaction in each source database:
- Rhea: a (9Z,12Z)-octadecadienoyl-containing glycerolipid + AH2 + O2 = a (8E,10E,12Z)-octadecatrienoyl-containing glycerolipid + A + 2 H2O

Names: linoleoyl-lipid Delta(9) conjugase
EC numbers: 1.14.19.14 (linoleoyl-lipid Delta(9) conjugase)
Source identifiers: Rhea 46440
MetaNetX MNXR168877
